MNXR197144: reaction in the MetaNetX namespace

Reaction: 3-methyl-4-nitrocatechol + O2 = 2-hydroxy-5-nitro-6-oxohepta-2,4-dienoate + H(+)
Mass and charge balanced.

The same reaction in each source database:
- MetaCyc RXN-8826: 3-methyl-4-nitrocatechol + dioxygen => H+ + 2-hydroxy-5-nitro-6-oxohepta-2,4-dienoate
